MNXR168386: reaction in the MetaNetX namespace

Reaction: diphosphate + tetradecanoyl-AMP = H(+) + tetradecanoate + ATP
Mass and charge balanced.
Compounds:
- diphosphate (MNXM11; chebi:33019), HO7P2, charge -3, SMILES [H]OP(=O)([O-])OP(=O)([O-])[O-]
- tetradecanoyl-AMP (MNXM147323; chebi:83626), C24H39N5O8P, charge -1, SMILES CCCCCCCCCCCCCC(=O)OP(=O)([O-])OC[C@H]1O[C@@H](N2C=NC3=C2N=CN=C3N)[C@H](O)[C@@H]1O
- H(+) (MNXM1; mnx:PROTON), H, charge 1, SMILES [H+]
- tetradecanoate (MNXM314; chebi:30807), C14H27O2, charge -1, SMILES CCCCCCCCCCCCCC(=O)[O-]
- ATP (MNXM3; chebi:30616), C10H12N5O13P3, charge -4, SMILES NC1=NC=NC2=C1N=CN2[C@@H]1O[C@H](COP(=O)([O-])OP(=O)([O-])OP(=O)([O-])[O-])[C@@H](O)[C@H]1O

The same reaction in each source database:
- Rhea 43704: tetradecanoate + ATP + H(+) = tetradecanoyl-AMP + diphosphate
